Mechanism of dietary choline supplementation promoting the growth performance of Chinese perch
Dietary Choline Supplementation Modulates Growth Performance and Protein Metabolism by Promoting Glucose and Lipid Catabolism in Chinese Perch (Siniperca chuatsi). Wanjia Zhu, et al. Animals (Basel). 2025 Jul;15(13). PMC12249437, F8

The mechanism of dietary choline supplementation promoting the growth performance of Chinese perch. Red arrows indicate an increase in the parameters or expression levels of related genes in the pathway. Blue arrows represent a decrease in the expression levels of related genes in the pathway

Text mining of the figure suggests these Homo sapiens genes: LIPE, AKR1B10, ATP8A2, FBXO32, TRIM63, AMPD2
